Pathway figure: Wnt signaling pathways and the effects in mature synapses
Paper: Wnts in adult brain: from synaptic plasticity to cognitive deficiencies. Carolina A. Oliva, et al. Front Cell Neurosci. 2013;7:224. PMC3847898, F1
Automatic matches of the figure's words to Homo sapiens gene names (unchecked): LRP6, LRP5, APC, RAC1, RHOA
Automatic matches of the figure's words to Mus musculus gene names (unchecked): wn, Lrp6, Lrp5, Apc, Rac1, Rhoa

Caption: Wnt signaling pathways and the effects in mature synapses. (A) activation of canonical Wnt/β-catenin dependent pathway starts with the binding of Wnt ligand to Fz receptor and to the co-receptor LRP5/6, which induces the recruitment of Dvl and causes the inhibition of the “β-catenin destruction complex” formed by Axin, APC, GSK3β, and CK1. The inhibition of the “β-catenin destruction complex” causes the accumulation of β-catenin, which is no longer phosphorylated and it translocates to the nucleus where it activates transcription of Wnt target genes mediated by TCF/LEF. Canonical Wnt pathway participates in synaptic plasticity and cell survival. A divergent pathway involving proteins of the “β-catenin destruction complex” participates in the clustering of pre-synaptic proteins and the neurotransmitter release. The Wnt/β-catenin pathway can be blocked by Dkk-1 which binds to LRP, or through the sFRP which binds directly to Wnt ligand. (B) In the non-canonical Wnt/JNK pathway, activation of Dvl by the binding of Wnt to Fz, induces the activation of Rho and Rac small GTPases. Activation of Rho signals through ROCK and the activation of Rac signals through the JNK. This pathway is involved in the clustering of post-synaptic proteins and can also lead gene transcription mediated by ATF2. (C) In the non-canonical Wnt/Ca2+pathway, the binding of Wnt to Fz, activates the heterotrimeric G-proteins which in turn signal through PLC and IP3 to induce the release of the intracellular Ca2+ and the activation of PKC and CaMKII. In this pathway, the transcription factor CREB is activated. Wnt/Ca2+pathway is involved in the clustering of post-synaptic proteins and the dendritic spine morphogenesis. This figure is a courtesy of Felipe Serrano, Ph.D. student.
